Organism: Homo sapiens
Source: CORUM
Cell line: HEK 293T cells
Purification: anti tag coimmunoprecipitation
Reference: PMID 18305261

Subunits (3):
- CRMP1 (collapsin response mediator protein 1): Dihydropyrimidinase-related protein 1
- MICAL1 (microtubule associated monooxygenase, calponin and LIM domain containing 1): [F-actin]-monooxygenase MICAL1
- PLXNA1 (plexin A1): Plexin-A1

Complex: CRMP-MICAL-PlexinA1 complex, induced by SEMA3A
MIDCAL1 forms a SEMA3A-modulated complex with CRMP and PlexA proteins.
Functions: nervous system development; signaling; neuron projection development
